Glucose transporter  4
Class: transporter
Family: Class I transporters
Genes: human SLC2A4; mouse Slc2a4; rat Slc2a4

Ligands:
[3H]2-deoxyglucose (non-selective; human)